A compound

Properties
  Formula: C27H44O7
  Exact mass: 480.3087
  Mol weight: 480.6341

This compound is Callinecdysone A.
KEGG compound C16992

Cross-references
  CAS: 23261-09-8
  PubChem: 96023478
  ChEBI: 27495
  NIKKAJI: J39.047J
